One subsystem of iB21_1397, a genome-scale metabolic model of Escherichia coli BL21(DE3): 4 reactions and 2 genes.

1. E. coli biomass objective function (iJO1366) - WT - with 53.95 GAM estimate
   0.000223 10-Formyltetrahydrofolate [cytosol] + 0.000223 2-Demethylmenaquinol 8 [cytosol] + 2.5e-05 [2Fe-2S] iron-sulfur cluster [cytosol] + 0.000248 [4Fe-4S] iron-sulfur cluster [cytosol] + 0.000223 5-Methyltetrahydrofolate [cytosol] + 0.000279 Acetyl-CoA [cytosol] + 0.000223 Adenosylcobalamin [cytosol] + 0.499149 L-Alanine [cytosol] + 0.000223 S-Adenosyl-L-methionine [cytosol] + 0.28742 L-Arginine [cytosol] + 0.234232 L-Asparagine [cytosol] + 0.234232 L-Aspartate [cytosol] + 54.12 ATP [cytosol] + 0.000116 Bis-molybdopterin guanine dinucleotide [cytosol] + 2e-06 Biotin [cytosol] + 0.004952 Calcium [cytosol] + 0.000223 Chorismate [cytosol] + 0.004952 Chloride [cytosol] + 0.002944 Cardiolipin (tetrahexadecanoyl, n-C16:0) [periplasm] + 0.00229 Cardiolipin (tetrahexadec-9-enoyl, n-C16:1) [periplasm] + 0.00118 Cardiolipin (tetraoctadec-11-enoyl, n-C18:1) [periplasm] + 0.000168 CoA [cytosol] + 2.4e-05 Co2+ [cytosol] + 0.008151 Core oligosaccharide lipid A [extracellular space] + 0.129799 CTP [cytosol] + 0.000674 Copper [cytosol] + 0.088988 L-Cysteine [cytosol] + 0.024805 DATP [cytosol] + 0.025612 DCTP [cytosol] + 0.025612 DGTP [cytosol] + 0.024805 DTTP [cytosol] + 0.000223 Enterochelin [cytosol] + 0.000223 FAD [cytosol] + 0.006388 Fe2+ [cytosol] + 0.007428 Iron (Fe3+) [cytosol] + 0.255712 L-Glutamine [cytosol] + 0.255712 L-Glutamate [cytosol] + 0.595297 Glycine [cytosol] + 0.154187 Glycogen [cytosol] + 0.000223 Reduced glutathione [cytosol] + 0.209121 GTP [cytosol] + 48.7529 H2O [cytosol] + 0.000223 Heme O [cytosol] + 0.092056 L-Histidine [cytosol] + 0.282306 L-Isoleucine [cytosol] + 0.18569 Potassium [cytosol] + 0.437778 L-Leucine [cytosol] + 3e-06 Lipoate (protein bound) [cytosol] + 0.333448 L-Lysine [cytosol] + 3.1e-05 Malonyl CoA [cytosol] + 0.149336 L-Methionine [cytosol] + 0.008253 Magnesium [cytosol] + 0.000223 5,10-Methylenetetrahydrofolate [cytosol] + 0.000658 Manganese [cytosol] + 7e-06 Molybdate [cytosol] + 7e-06 Molybdopterin cytosine dinucleotide [cytosol] + 7e-06 Molybdopterin guanine dinucleotide [cytosol] + 0.000223 Menaquinol 8 [cytosol] + 0.001345 Two linked disacharide tripeptide murein units (uncrosslinked, middle of chain) [periplasm] + 0.000605 Two disacharide linked murein units, tripeptide crosslinked tetrapeptide (A2pm->D-ala) (middle of chain) [periplasm] + 0.005381 Two linked disacharide tetrapeptide murein units (uncrosslinked, middle of chain) [periplasm] + 0.005448 Two disacharide linked murein units, tetrapeptide corsslinked tetrapeptide (A2pm->D-ala) (middle of chain) [periplasm] + 0.000673 Three disacharide linked murein units (tetrapeptide crosslinked tetrapeptide (A2pm->D-ala) & tetrapeptide corsslinked tetrapeptide (A2pm->D-ala)) (middle of chain) [periplasm] + 0.001787 NAD+ [cytosol] + 4.5e-05 NADH [cytosol] + 0.000112 NADP+ [cytosol] + 0.000335 NADPH [cytosol] + 0.012379 Ammonium [cytosol] + 0.000307 Nickel [cytosol] + 0.012366 Phosphatidylethanolamine (dihexadecanoyl, n-C16:0) [cytosol] + 0.031798 Phosphatidylethanolamine (dihexadecanoyl, n-C16:0) [periplasm] + 0.009618 Phosphatidylethanolamine (dihexadec-9enoyl, n-C16:1) [cytosol] + 0.024732 Phosphatidylethanolamine (dihexadec-9enoyl, n-C16:1) [periplasm] + 0.004957 Phosphatidylethanolamine (dioctadec-11-enoyl, n-C18:1) [cytosol] + 0.012747 Phosphatidylethanolamine (dioctadec-11-enoyl, n-C18:1) [periplasm] + 0.005707 Phosphatidylglycerol (dihexadecanoyl, n-C16:0) [cytosol] + 0.004892 Phosphatidylglycerol (dihexadecanoyl, n-C16:0) [periplasm] + 0.004439 Phosphatidylglycerol (dihexadec-9-enoyl, n-C16:1) [cytosol] + 0.003805 Phosphatidylglycerol (dihexadec-9-enoyl, n-C16:1) [periplasm] + 0.002288 Phosphatidylglycerol (dioctadec-11-enoyl, n-C18:1) [cytosol] + 0.001961 Phosphatidylglycerol (dioctadec-11-enoyl, n-C18:1) [periplasm] + 0.180021 L-Phenylalanine [cytosol] + 0.000223 Protoheme [cytosol] + 0.214798 L-Proline [cytosol] + 0.03327 Putrescine [cytosol] + 0.000223 Pyridoxal 5'-phosphate [cytosol] + 0.000223 Ubiquinol-8 [cytosol] + 0.000223 Riboflavin [cytosol] + 0.209684 L-Serine [cytosol] + 0.000223 Siroheme [cytosol] + 0.004126 Sulfate [cytosol] + 0.006744 Spermidine [cytosol] + 9.8e-05 Succinyl-CoA [cytosol] + 0.000223 5,6,7,8-Tetrahydrofolate [cytosol] + 0.000223 Thiamine diphosphate [cytosol] + 0.246506 L-Threonine [cytosol] + 0.055234 L-Tryptophan [cytosol] + 0.133993 L-Tyrosine [cytosol] + 5.5e-05 Undecaprenyl diphosphate [cytosol] + 0.140101 UTP [cytosol] + 0.411184 L-Valine [cytosol] + 0.000324 Zinc [cytosol] => 53.95 ADP [cytosol] + 53.95 H+ [cytosol] + 53.9459 Phosphate [cytosol] + 0.749831 Diphosphate [cytosol]

2. E. coli biomass objective function (iJO1366) - core - with 53.95 GAM estimate
   0.000223 10-Formyltetrahydrofolate [cytosol] + 2.6e-05 [2Fe-2S] iron-sulfur cluster [cytosol] + 0.000223 2-Octaprenyl-6-hydroxyphenol [cytosol] + 0.00026 [4Fe-4S] iron-sulfur cluster [cytosol] + 0.513689 L-Alanine [cytosol] + 0.000223 S-Adenosyl-L-methionine [cytosol] + 0.295792 L-Arginine [cytosol] + 0.241055 L-Asparagine [cytosol] + 0.241055 L-Aspartate [cytosol] + 54.1248 ATP [cytosol] + 0.000122 Bis-molybdopterin guanine dinucleotide [cytosol] + 2e-06 Biotin [cytosol] + 0.005205 Calcium [cytosol] + 0.005205 Chloride [cytosol] + 0.000576 CoA [cytosol] + 2.5e-05 Co2+ [cytosol] + 0.133508 CTP [cytosol] + 0.000709 Copper [cytosol] + 0.09158 L-Cysteine [cytosol] + 0.026166 DATP [cytosol] + 0.027017 DCTP [cytosol] + 0.027017 DGTP [cytosol] + 0.026166 DTTP [cytosol] + 0.000223 FAD [cytosol] + 0.006715 Fe2+ [cytosol] + 0.007808 Iron (Fe3+) [cytosol] + 0.26316 L-Glutamine [cytosol] + 0.26316 L-Glutamate [cytosol] + 0.612638 Glycine [cytosol] + 0.215096 GTP [cytosol] + 48.6015 H2O [cytosol] + 0.094738 L-Histidine [cytosol] + 0.290529 L-Isoleucine [cytosol] + 0.195193 Potassium [cytosol] + 0.019456 KDO(2)-lipid IV(A) [extracellular space] + 0.450531 L-Leucine [cytosol] + 0.343161 L-Lysine [cytosol] + 0.153686 L-Methionine [cytosol] + 0.008675 Magnesium [cytosol] + 0.000223 5,10-Methylenetetrahydrofolate [cytosol] + 0.000691 Manganese [cytosol] + 7e-06 Molybdate [cytosol] + 0.013894 Two disacharide linked murein units, pentapeptide crosslinked tetrapeptide (A2pm->D-ala) (middle of chain) [periplasm] + 0.001831 NAD+ [cytosol] + 0.000447 NADP+ [cytosol] + 0.013013 Ammonium [cytosol] + 0.000323 Nickel [cytosol] + 0.017868 Phosphatidylethanolamine (dihexadecanoyl, n-C16:0) [cytosol] + 0.045946 Phosphatidylethanolamine (dihexadecanoyl, n-C16:0) [periplasm] + 0.054154 Phosphatidylethanolamine (dihexadec-9enoyl, n-C16:1) [cytosol] + 0.02106 Phosphatidylethanolamine (dihexadec-9enoyl, n-C16:1) [periplasm] + 0.185265 L-Phenylalanine [cytosol] + 0.000223 Protoheme [cytosol] + 0.221055 L-Proline [cytosol] + 0.000223 Pyridoxal 5'-phosphate [cytosol] + 0.000223 Riboflavin [cytosol] + 0.215792 L-Serine [cytosol] + 0.000223 Siroheme [cytosol] + 0.004338 Sulfate [cytosol] + 0.000223 5,6,7,8-Tetrahydrofolate [cytosol] + 0.000223 Thiamine diphosphate [cytosol] + 0.253687 L-Threonine [cytosol] + 0.056843 L-Tryptophan [cytosol] + 0.137896 L-Tyrosine [cytosol] + 5.5e-05 Undecaprenyl diphosphate [cytosol] + 0.144104 UTP [cytosol] + 0.423162 L-Valine [cytosol] + 0.000341 Zinc [cytosol] => 53.95 ADP [cytosol] + 53.95 H+ [cytosol] + 53.9457 Phosphate [cytosol] + 0.773903 Diphosphate [cytosol]

3. ATP maintenance requirement, EC 3.6.1.5, 3.6.3.34, 3.6.3.20, 3.6.3.53, 3.6.3.8, 3.6.3.32, 3.6.4.12, 3.6.3.48, 3.6.3.40, 3.6.3.9, 3.6.3.23, 3.6.3.22, 3.6.3.54, 3.6.3.1, 3.6.1.8, 3.6.3.29, 3.6.3.17, 3.6.3.50, 3.6.3.39, 3.6.3.19, 3.6.3.4, 3.6.3.35, 3.6.3.16, 3.6.4.4, 3.6.3.37, 3.6.4.8, 3.6.3.31, 3.6.3.6, 3.6.4.5, 3.6.3.52, 3.6.3.2, 3.6.3.14, 3.6.3.51, 3.6.3.25, 3.6.3.38, 3.6.3.33, 3.6.3.43, 3.6.4.10, 3.6.4.13, 3.6.3.3, 3.6.3.10, 3.6.3.24, 3.6.3.44, 3.6.3.15, 3.6.3.5, 3.6.1.3, 3.6.1.15, 3.6.4.2, 3.6.4.3, 3.6.3.42, 3.6.3.11, 3.6.3.28, 3.6.3.30, 3.6.4.1, 3.6.4.11, 3.6.3.47, 3.6.4.6, 3.6.3.36, 3.6.3.21, 3.6.3.12, 3.6.3.18, 3.6.3.26, 3.6.3.27, 3.6.3.7, 3.6.4.9, 3.6.4.7, 3.6.3.46, 3.6.3.41, 3.6.3.49
   ATP + H2O => ADP + H+ + Phosphate  (cytosol)

4. Nucleoside-triphosphatase (ATP), EC 3.6.1.5, 3.6.3.34, 3.6.3.20, 3.6.3.53, 3.6.3.8, 3.6.3.32, 3.6.4.12, 3.6.3.48, 3.6.3.40, 3.6.3.9, 3.6.3.23, 3.6.3.22, 3.6.3.54, 3.6.3.1, 3.6.1.8, 3.6.3.29, 3.6.3.17, 3.6.3.50, 3.6.3.39, 3.6.3.19, 3.6.3.4, 3.6.3.35, 3.6.3.16, 3.6.4.4, 3.6.3.37, 3.6.4.8, 3.6.3.31, 3.6.3.6, 3.6.4.5, 3.6.3.52, 3.6.3.2, 3.6.3.14, 3.6.3.51, 3.6.3.25, 3.6.3.38, 3.6.3.33, 3.6.3.43, 3.6.4.10, 3.6.4.13, 3.6.3.3, 3.6.3.10, 3.6.3.24, 3.6.3.44, 3.6.3.15, 3.6.3.5, 3.6.1.3, 3.6.1.15, 3.6.4.2, 3.6.4.3, 3.6.3.42, 3.6.3.11, 3.6.3.28, 3.6.3.30, 3.6.4.1, 3.6.4.11, 3.6.3.47, 3.6.4.6, 3.6.3.36, 3.6.3.21, 3.6.3.12, 3.6.3.18, 3.6.3.26, 3.6.3.27, 3.6.3.7, 3.6.4.9, 3.6.4.7, 3.6.3.46, 3.6.3.41, 3.6.3.49
   ATP + H2O => ADP + H+ + Phosphate  (cytosol)
   Genes: hscC [B21_00605] or rsgA [B21_03993]

Subsystem: Biomass and maintenance functions